# NF1
Organism: Homo sapiens

Complexes listed under this subunit:
NF1, SPRED2 [KEGG-MEDICUS]
NF1, SPRED1 [KEGG-MEDICUS]
NF1 x2 [PDB; PDB:8edo, PDB:7pgs, PDB:2e2x, PDB:7moc, PDB:7r04, PDB:7mp6, PDB:2d4q, PDB:3pg7]